Reaction: ubiquinol:oxygen oxidoreductase (electrogenic, non H+-transporting)
KEGG reaction R11325

Equation
2 Ubiquinol + Oxygen + 4 H+ <=> 2 Ubiquinone + 2 H2O + 4 H+

Compounds
* H2O (C00001, H2O)
* Oxygen (C00007, O2)
* H+ (C00080, H)
* Ubiquinol (C00390, C14H20O4(C5H8)n)
* Ubiquinone (C00399, C14H18O4(C5H8)n)

Substrate-product pairs
* Ubiquinol / Ubiquinone (RC00061)

Pathways
* Metabolic pathways (map01100)

Modules
* Cytochrome bd ubiquinol oxidase (M00153)

Enzymes
* quinol oxidase (electrogenic, proton-motive force generating) (EC 7.1.1.7)

Orthologs
* cytochrome bd ubiquinol oxidase subunit I (cydA, K00425): E. coli cydA, appC
* cytochrome bd ubiquinol oxidase subunit II (cydB, K00426): E. coli cydB, appB

Comment
* two-step reaction (see R11885+R11886)

Cross-references
* RHEA: 40530
